Organism: Metamycoplasma arthritidis (strain 158L3-1) (Mycoplasma arthritidis)

Sub-pathway: pyruvate from D-glyceraldehyde 3-phosphate
Step 4 of 5: Enolase, gene eno (MARTH_orf859), UniProt B3PNH6, EC 4.2.1.11
  (2R)-2-phosphoglycerate = phosphoenolpyruvate + H2O [RHEA:10164]
  Cofactors: Mg(2+)
  Location: Cytoplasm. Secreted. Cell surface
  Evidence for the pathway: by sequence model

Pathway: glycolysis (carbohydrate degradation) in Metamycoplasma arthritidis (strain 158L3-1) (Mycoplasma arthritidis).
